A compound

[Properties]
  Formula: C14H12BrNO2
  Exact mass: 305.0051
  Mol weight: 306.1546

Name of this compound: Imide
KEGG compound C10972
Also called: N-(4-Bromophenyl)-3,4,5,6-tetrahydrophthalimide

[Cross-references]
  PubChem: 13155
  ChEBI: 5877
  NIKKAJI: J478.237B
